# Icos-Pik3cd-Pik3r1 complex
Organism: Mus musculus
Source: CORUM 5.0

Subunits:
- Icos
- Pik3cd
- Pik3r1